TGF-beta receptor type-1 (gene TGFBR1, UniProt Q64729, HMDBP14494); also called TGFR-1, ESK2, Transforming growth factor-beta receptor type I, TGF-beta receptor type I, TbetaR-I

Organism: Mus musculus
EC: 2.7.11.30
Specific function: Transmembrane serine/threonine kinase forming with the TGF-beta type II serine/threonine kinase receptor, TGFBR2, the non-promiscuous receptor for the TGF-beta cytokines TGFB1, TGFB2 and TGFB3. Transduces the TGFB1, TGFB2 and TGFB3 signal from the cell surface to the cytoplasm and is thus regulating a plethora of physiological and pathological processes including cell cycle arrest in epithelial and hematopoietic cells, control of mesenchymal cell proliferation and differentiation, wound healing, extracellular matrix production, immunosuppression and carcinogenesis. The formation of the receptor complex composed of 2 TGFBR1 and 2 TGFBR2 molecules symmetrically bound to the cytokine dimer results in the phosphorylation and the activation of TGFBR1 by the constitutively active TGFBR2. Activated TGFBR1 phosphorylates SMAD2 which dissociates from the receptor and interacts with SMAD4. The SMAD2-SMAD4 complex is subsequently translocated to the nucleus where it modulates the transcription of the TGF-beta-regulated genes. This constitutes the canonical SMAD-dependent TGF-beta signaling cascade. Also involved in non-canonical, SMAD-independent TGF-beta signaling pathways. For instance, TGFBR1 induces TRAF6 autoubiquitination which in turn results in MAP3K7 ubiquitination and activation to trigger apoptosis. Also regulates epithelial to mesenchymal transition through a SMAD-independent signaling pathway through PARD6A phosphorylation and activation (By similarity).
Domains: Pkinase (PF00069), Activin_recp (PF01064), TGF_beta_GS (PF08515)

Associated metabolites:
TGF-beta

Pathways:
Adherens junction (map04520); AGE-RAGE signaling pathway in diabetic complications (map04933); Apelin signaling pathway (map04371); Cellular senescence (map04218); Chagas disease (map05142); Chronic myeloid leukemia (map05220); Colorectal cancer (map05210); Cytokine-cytokine receptor interaction (map04060); Diabetic cardiomyopathy (map05415); Endocytosis (map04144); FoxO signaling pathway (map04068); Gastric cancer (map05226); Hepatitis B (map05161); Hepatocellular carcinoma (map05225); Hippo signaling pathway (map04390); Human T-cell leukemia virus 1 infection (map05166); MAPK signaling pathway (map04010); Osteoclast differentiation (map04380); Pancreatic cancer (map05212); Relaxin signaling pathway (map04926); TGF-beta signaling pathway (map04350); Th17 cell differentiation (map04659)

Gene Ontology:
Biological process: regulation of transcription, DNA-dependent; post-embryonic development; positive regulation of cell proliferation; positive regulation of cell growth; response to cholesterol; intracellular signal transduction; positive regulation of apoptotic process; positive regulation of protein kinase B signaling cascade; male gonad development; anterior/posterior pattern specification; kidney development; positive regulation of gene expression; apoptotic process; in utero embryonic development; heart development; angiogenesis; nervous system development; positive regulation of transcription, DNA-dependent; endothelial cell activation; regulation of protein binding; cellular response to transforming growth factor beta stimulus; positive regulation of endothelial cell proliferation; response to estrogen stimulus; signal transduction; negative regulation of apoptotic process; palate development; collagen fibril organization; regulation of gene expression; cellular response to growth factor stimulus; artery morphogenesis; skeletal system development; positive regulation of cellular component movement; endothelial cell migration; blastocyst development; protein phosphorylation; transforming growth factor beta receptor signaling pathway; ventricular septum morphogenesis; positive regulation of cell migration; pharyngeal system development; skeletal system morphogenesis; epithelial to mesenchymal transition; germ cell migration; activation of MAPKK activity; positive regulation of stress fiber assembly; negative regulation of endothelial cell proliferation; peptidyl-threonine phosphorylation; protein autophosphorylation; embryonic cranial skeleton morphogenesis; thymus development; peptidyl-serine phosphorylation; negative regulation of endothelial cell differentiation; positive regulation of pri-miRNA transcription by RNA polymerase II; positive regulation of epithelial to mesenchymal transition; lens development in camera-type eye; neuron fate commitment; regulation of protein ubiquitination; positive regulation of apoptotic signaling pathway; negative regulation of chondrocyte differentiation; positive regulation of pathway-restricted SMAD protein phosphorylation; cell motility; positive regulation of filopodium assembly; positive regulation of SMAD protein signal transduction; cardiac epithelial to mesenchymal transition; pathway-restricted SMAD protein phosphorylation; activin receptor signaling pathway; positive regulation of tight junction disassembly; angiogenesis involved in coronary vascular morphogenesis; coronary artery morphogenesis; epicardium morphogenesis; mesenchymal cell differentiation; negative regulation of extrinsic apoptotic signaling pathway; negative regulation of pri-miRNA transcription by RNA polymerase II; parathyroid gland development; positive regulation of epithelial to mesenchymal transition involved in endocardial cushion formation; regulation of cardiac muscle cell proliferation; regulation of epithelial to mesenchymal transition; ventricular compact myocardium morphogenesis; ventricular trabecula myocardium morphogenesis
Cellular component: plasma membrane; nucleus; tight junction; membrane; cell surface; membrane raft; apical plasma membrane; endosome; basolateral plasma membrane; caveola; protein-containing complex; receptor complex; activin receptor complex
Molecular function: metal ion binding; ATP binding; receptor binding; protein kinase activity; transforming growth factor beta binding; protein-containing complex binding; protein serine/threonine kinase activity; ubiquitin protein ligase binding; SMAD binding; I-SMAD binding; type II transforming growth factor beta receptor binding; activin binding; activin receptor activity, type I; transforming growth factor beta receptor activity, type I; transforming growth factor beta-activated receptor activity

References:
PMID 15489334, PMID 19468303, PMID 8117261, PMID 8117262